Caption: Schematic diagram of a pyruvate/isocitrate cycle implicated in control of GSIS. The cycle is initiated by anaplerotic conversion of pyruvate to oxaloacetate by PC. This leads to accumulation of the TCA cycle intermediates citrate and isocitrate and their export from the mitochondria to the cytosol by the CIC. Citrate is then converted to isocitrate by cytosolic aconitase, and isocitrate is converted to α-ketoglutarate by the cytosolic NADP-dependent ICDc. α-Ketoglutarate can then serve either as a direct signal for insulin secretion, for example, by serving as a substrate for α-ketoglutarate hydroxylases, or be recycled to pyruvate by one of several mitochondrial or cytosolic pathways that remain to be defined (dashed lines). Another byproduct of the pyruvate/isocitrate cycle with potential as an insulin secretagogue is cytosolic NAPDH, possibly acting through Kv channels or the glutathione/glutaredoxin system. This pathway was elucidated by integration of flux analysis by 13C NMR, targeted metabolic profiling by GC-MS and MS-MS, and evaluation of the effects of knockdown of key genes in the pathway, including CIC and ICDc.
Paper: Metabolomics Applied to Diabetes Research. James R. Bain, et al. Diabetes. 2009 Nov;58(11):2429-2443. PMC2768174, F3
Pathway figure: Schematic diagram of a pyruvate/isocitrate cycle implicated in control of GSIS
